Reaction: 28-norteasterone + an oxidized flavin + H2O = 28-norcathasterone + a reduced flavin + O2
Not balanced or not checked.
Compounds:
- 28-norteasterone (MNXM1376322; chebi:188988), C27H46O4, charge 0, SMILES CC(C)C[C@@H](O)[C@H](O)[C@@H](C)[C@H]1CC[C@H]2[C@@H]3CC(=O)[C@H]4C[C@@H](O)CC[C@]4(C)[C@H]3CC[C@]12C
- an oxidized flavin (MNXM729100; chebi:60531), C12H8N4O2*, charge -1, SMILES [*]N1C2=CC(C)=C(C)C=C2N=C2C(=O)[N-]C(=O)N=C21
- H2O (WATER; mnx:WATER), H2O, charge 0, SMILES [H]O[H]
- 28-norcathasterone (MNXM1559604; metacycM:CPD-25281), C27H46O3, charge 0, SMILES CC(C)CC[C@H](O)[C@@H](C)[C@H]1CC[C@H]2[C@@H]3CC(=O)[C@H]4C[C@@H](O)CC[C@]4(C)[C@H]3CC[C@]12C
- a reduced flavin (MNXM728238; chebi:62787), C12H11N4O2*, charge 0, SMILES [*]N1C2=CC(C)=C(C)C=C2NC2=C1NC(=O)NC2=O
- O2 (MNXM735438; chebi:15379), O2, charge 0, SMILES O=O

The same reaction in each source database:
- MetaCyc: 28-norcathasterone + dioxygen + a reduced [NADPH-hemoprotein reductase] => 28-norteasterone + H2O + an oxidized [NADPH-hemoprotein reductase]

Names: 22alpha-hydroxysteroid 23-monooxygenase
EC numbers: 1.14.14.147 (22alpha-hydroxysteroid 23-monooxygenase)
Source identifiers: MetaCyc RXN-22865
MetaNetX MNXR199600
